Helicobacter pylori to gastric ulcer
Adverse outcome pathway 229, AOP-Wiki

Events in order:
1. Molecular initiating event: Helicobacter pylori infection [tissue level]
2. Key event: Activate, phospholipase [molecular level]
3. Key event: Increase, ammonium (NH4+) [molecular level]
4. Key event: Decrease, surfactant [molecular level]
5. Key event: Reduced, mucosal defense [tissue level]
6. Adverse outcome: Activated, gastric ulcer formation [organ level]

Causal links:
- Helicobacter pylori infection -> Increase, ammonium (NH4+) (adjacent)
- Activate, phospholipase -> Decrease, surfactant (adjacent)
- Increase, ammonium (NH4+) -> Decrease, surfactant (adjacent)
- Decrease, surfactant -> Reduced, mucosal defense (adjacent)
- Reduced, mucosal defense -> Activated, gastric ulcer formation (adjacent)

Prototypical stressors: Helicobacter pylori infection